abcg2a (ZFIN:ZDB-GENE-050517-35)
Organism: Danio rerio
Type: Gene Ontology causal activity model

Other statements:
- abcg2a (part of ATP-binding cassette (ABC) transporter complex) [direct assay: PMID 17932252]